Tortolina2015 - Multiple signalling pathway associated with colorectal cancer (BioModels MODEL1601250000)

Publication: Advances in dynamic modeling of colorectal cancer signaling-network regions, a path toward targeted therapies. | Tortolina L, Duffy DJ, Maffei M, Castagnino N, Carmody AM, Kolch W, Kholodenko BN, De Ambrosi C, Barla A, Biganzoli EM, Nencioni A, Patrone F, Ballestrero A, Zoppoli G, Verri A, Parodi S | Oncotarget , 3/ 2015 , Volume 6 , pages: 5041-5058 , PubMed ID: 25671297 | Department of Informatics, Bioengineering, Robotics and Systems Engineering (DIBRIS), University of Genoa, Italy. | The interconnected network of pathways downstream of the TGFβ, WNT and EGF-families of receptor ligands play an important role in colorectal cancer pathogenesis.We studied and implemented dynamic simulations of multiple downstream pathways and described the section of the signaling network considered as a Molecular Interaction Map (MIM). Our simulations used Ordinary Differential Equations (ODEs), which involved 447 reactants and their interactions.Starting from an initial "physiologic condition", the model can be adapted to simulate individual pathologic cancer conditions implementing alterations/mutations in relevant onco-proteins. We verified some salient model predictions using the mutated colorectal cancer lines HCT116 and HT29. We measured the amount of MYC and CCND1 mRNAs and AKT and ERK phosphorylated proteins, in response to individual or combination onco-protein inhibitor treatments. Experimental and simulation results were well correlated. Recent independently published results were also predicted by our model.Even in the presence of an approximate and incomplete signaling network information, a predictive dynamic modeling seems already possible. An important long term road seems to be open and can be pursued further, by incremental steps, toward even larger and better parameterized MIMs. Personalized treatment strategies with rational associations of signaling-proteins inhibitors, could become a realistic goal.

Format: SBML (L2V1)

Annotations: is (1 statement); BioModels Database MODEL1601250000; hasProperty (1 statement); Mathematical Modelling Ontology Ordinary differential equation model